A drug

[Properties]
  Formula: C16H22N4. C4H6O6
  Exact mass: 420.2009
  Mol weight: 420.46

[Efficacy]
  Antidiabetic

Name of this drug: Pirogliride tartrate (USAN)
KEGG drug D05507

[Cross-references]
  CAS: 62625-19-8
  PubChem: 47207176
  LigandBox: D05507
  NIKKAJI: J245.014C
